Pathway: acetyl-CoA biosynthesis
Organism: Histophilus somni (strain 129Pt) (Haemophilus somnus)

Class: Metabolic intermediate biosynthesis

Sub-pathway: acetyl-CoA from acetate
Step 1 of 2: Acetate kinase, gene ackA (HS_0803), UniProt Q0I3R3, EC 2.7.2.1
  acetate + ATP = acetyl phosphate + ADP [RHEA:11352]
  Cofactors: Mg(2+), Mn(2+)
  Location: Cytoplasm
  Evidence for the pathway: by sequence model
